2-Chlorobenzoate (cpd01574) in ModelSEED biochemistry

formula C7H4ClO2, charge -1, mass 155.0; SMILES O=C([O-])c1ccccc1Cl; InChIKey IKCLCGXPQILATA-UHFFFAOYSA-M

Synonyms: 2-Chlorobenzoic acid; 2-chlorobenzoic acid; o-Chlorobenzoic acid; o-chlorobenzoate; o-chlorobenzoic acid; oCl-benzoate anion

KEGG C02357; MetaCyc CPD-256; ChEBI 28303

Consumed in:
- NADH + O2 + 2-Chlorobenzoate => NAD + CO2 + Catechol (rxn00761, EC 1.14.12.13)
- NADH + O2 + H+ + 2-Chlorobenzoate => NAD + CO2 + Catechol + Cl- (rxn05924, EC 1.14.12.13)